TLR2, TLR4, and TLR5 signaling pathways
Toll-Like Receptors: Regulators of the Immune Response in the Human Gut. Hubert Hug, et al. Nutrients. 2018 Feb;10(2):203. PMC5852779, F2

Schematic and simplified representation of the TLR2, TLR4, and TLR5 signaling pathways. Upon ligand recognition, TLR2 is activated and dimerizes with TLR1 or TLR6 ①. A MYD88-dependent intracellular pathway is therefore initiated with ligation of MYD88 (myeloid differentiation primary response protein 88) to the cytoplasmic TLR domain TIR (Toll-IL-1 receptor) ②. MYD88 recruits the IRAK (IL-1R-activating kinases) complex and TRAF6 (TNF-receptor associated factor 6). Phosphorylation of the IRAKs induce activation and release of TRAF6 from the complex ③. TRAF6 then activates the TAK1-binding protein 2 and TGF-activated kinase 1 (TAB2-TAK1) complex ④. Finally, the IκB kinases-α and β (IKKα and IKKβ) complex, responsible for activation of the transcription factor (NF-κB) that translocates into the nucleus, where it regulates gene expression of mainly pro-inflammatory genes ⑤. Moreover, TRAF6 activates the mitogen-activated protein kinases (MAPKs) signaling pathway (JNK and P38), whose final effect is the activation of transcription factors AP-1 and CREB. TLR4 homodimers, following TLR4-ligand interaction ⑥. Induce activation of a MYD88-dependent pathway ⑦, as well as MYD88-independent pathway ❶. The second pathway starts with recruitment of TRAM (TRIF-related adapter molecule) to the TIR domain of the TLR4 homodimers and follows with recruitment of TRIF (TIR domain-containing adaptor inducing IFN-β) ❶. TRIF activates TRAF3 and, finally, the transcription factor IRF3 (Interferon Regulatory Factor 3) via recruitment of TANK-binding kinase 1 (TBK1) and IKKϵ ❷. IRF3 translocates to the nucleus, where it induces the expression of type I interferon (INF) genes. TLR5 ligand (flagellin) activates TLR5 ⑧ and, because of this, the MYD88-dependent pathway described above and in the text ⑨. The final effect is the expression of pro-inflammatory genes.

Candidate Homo sapiens genes, from OCR of the figure and alias matching: TLR2, TLR4, TLR6, TLR3, TLR5, MYD88, IRAK1, IRAK2, IRAK4, TRAF6, TRAF3, TBK1, IRF3, TAB2
Candidate Mus musculus genes, from OCR of the figure and alias matching: Tlr2, Tlr4, Tlr6, Tlr3, Tlr5, Myd88, Irak1, Irak2, Irak4, Traf6, Traf3, Tbk1, Irf3, Tab2
